Pathway: (S)-allantoin degradation
Organism: Escherichia coli (strain K12 / DH10B)

Class: Nitrogen metabolism

Member: Ureidoglycolate lyase, gene allA (ECDH10B_0461), UniProt B1XFU0, EC 4.3.2.3
  (S)-ureidoglycolate = urea + glyoxylate [RHEA:11304] PMID:19935661
  Cofactors: Ni(2+)
  Function: Catalyzes the catabolism of the allantoin degradation intermediate (S)-ureidoglycolate, generating urea and glyoxylate. Involved in the anaerobic utilization of allantoin as sole nitrogen source. Reinforces the induction of genes involved in the degradation of allantoin and glyoxylate by producing glyoxylate.
  Evidence for the pathway: by sequence model

Sub-pathway: allantoate from (S)-allantoin
Step 1 of 1: Allantoinase, gene allB (ECDH10B_0468), UniProt B1XGB0, EC 3.5.2.5
  (S)-allantoin + H2O = allantoate + H(+) [RHEA:17029]
  Cofactors: Zn(2+)
  Function: Catalyzes the conversion of allantoin (5-ureidohydantoin) to allantoic acid by hydrolytic cleavage of the five-member hydantoin ring.
  Evidence for the pathway: by sequence model
